Organism: Homo sapiens

Complexes listed under this subunit:
- [this subunit] x3 [PDB; PDB:5unp, PDB:6fyk, PDB:3nr9]

Subunit: CLK2